Pathway: glycogen biosynthesis
Organism: Butyrivibrio fibrisolvens

Class: Glycan biosynthesis

Member: 1,4-alpha-glucan branching enzyme GlgB, gene glgB, UniProt P30539, EC 2.4.1.18
  Transfers a segment of a (1->4)-alpha-D-glucan chain to a primary hydroxy group in a similar glucan chain.
  Function: Catalyzes the formation of the alpha-1,6-glucosidic linkages in glycogen by scission of a 1,4-alpha-linked oligosaccharide from growing alpha-1,4-glucan chains and the subsequent attachment of the oligosaccharide to the alpha-1,6 position.
